Transcription factor: Ilf2 (interleukin enhancer binding factor 2)
Species: Mus musculus
Database: TRRUST v2
Content: regulatory links found by sentence-based text mining and checked by hand

Activated targets (1):
- Acrv1 (acrosomal vesicle protein 1): PMID 17942973
